Arsenic
Onychodactylus fischeri, Comparative Toxicogenomics Database, MeSH D001151

Arsenic results in increased mutagenesis of gene:
- TP53 (PMID 19203779)
